Putative pathway for the inhibition of inflammatory signaling events by AQCA in in vitro inflammatory responses
Syk and IRAK1 Contribute to Immunopharmacological Activities of Anthraquinone-2-carboxlic Acid. Jae Gwang Park, et al. Molecules. 2016 Jun;21(6):809. PMC6272897, F5

Text mining of the figure suggests these Homo sapiens genes: TLR4, MYD88, IRAK1, SYK, SRC, ATF2
